2,3-bis(3'-hydroxybenzyl)butyrolactone
Mus musculus, Comparative Toxicogenomics Database, MeSH C029497

Interactions in context:
- 2,3-bis(3'-hydroxybenzyl)butyrolactone inhibits the reaction [Estradiol results in increased expression of KDR protein] (PMID 17289903)
